DDX1 as a regulatory component of the Drosha microprocessor
Organism: Bos taurus. WikiPathways WP3241.
This pathway was inferred from Homo sapiens pathway WP2942 with a 100.0% conversion rate.
Classified as: regulatory pathway

Posttranscriptional maturation is a critical step in microRNA (miRNA) biogenesis that determines mature miRNA levels. In addition to core components (Drosha and DGCR8 [DiGeorge syndrome critical region gene 8]) in the microprocessor, regulatory RNA-binding proteins may confer the specificity for recruiting and processing of individual primary miRNAs (pri-miRNAs). Here, we identify DDX1 as a regulatory protein that promotes the expression of a subset of miRNAs, including five members in the microRNA-200 (miR-200) family and four miRNAs in an eight-miRNA signature of a mesenchymal ovarian cancer subtype. A majority of DDX1-dependent miRNAs are induced after DNA damage. This induction is facilitated by the ataxia telangiectasia mutated (ATM)-mediated phosphorylation of DDX1. Inhibiting DDX1 promotes ovarian tumor growth and metastasis in a syngeneic mouse model. Analysis of The Cancer Genome Atlas (TCGA) reveals that low DDX1 levels are associated with poor clinical outcome in patients with serous ovarian cancer. These findings suggest that DDX1 is a key modulator in miRNA maturation and ovarian tumor suppression.

Steps of the pathway (the order is not curated; it follows the arrows of the diagram):
1. Oncogenic stress leads to DNA damage (dashed line)
2. DDX1 leads to DDX1 {P} (with ATM)
3. DDX1 {P} leads to DROSHA:DGCR8:DDX1 complex
4. pri-miRNA leads to pre-miRNA (promoted by DROSHA:DGCR8:DDX1 complex)
5. pre-miRNA inhibits Epithelial-Mesenchymal Transition (EMT) and Metastasis (dashed line)

Gene products (7): MRE11, RAD50, ATM, DDX1, DROSHA, DGCR8, NBN

Diagram labels: Enhanced processing of DDX1-dependent miRNAs
References:
- Han C et al. (2014) The RNA-binding protein DDX1 promotes primary microRNA maturation and inhibits ovarian tumor progression. Cell Rep. PMID 25176654